Organism: Arabidopsis thaliana
Source: AraCyc 15.0

Reactions in order:
1. quercetin + UDP-α-D-glucose => quercetin 7-O-glucoside + UDP + H+ (EC 2.4.1.237)
   enzyme: flavonol 7-O-β-glucosyltransferase, encoded by AT3G46720.1, AT1G51210.1, AT5G03490.1, AT2G36770.1, AT5G38040.1, AT5G38010.1, AT2G36760.1, UGT73B5 (AT2G15480.1), AT3G46680.1, UGT73B3 (AT4G34131.1), AT2G36780.1, AT3G46690.1, AT5G37950.1, AT3G46700.1, AT3G46650.1; evidence: computational
   enzyme: quercetin 7-O-glucosyltransferase, encoded by UGT73B4 (AT2G15490.1), UGT76E11 (AT3G46670.1), UGT71C1 (AT2G29750.1), UGT88A1 (AT3G16520.3), UGT73C5 (AT2G36800.1), UGT73C6 (AT2G36790.1), UGT71C4 (AT1G07250.1), UGT76E12 (AT3G46660.1), UGT76E1 (AT5G59580.1), UGT71C2 (AT2G29740.1), UGT84B1 (AT2G23260.1), UGT76E2 (AT5G59590.1), UGT89B1 (AT1G73880.1), AT2G26480.1; evidence: experimental, PMID 15352060
   enzyme: quercetin 7-O-glucosyltransferase, encoded by AT3G53150.1; evidence: computational
   enzyme: quercetin 7-O-glucosyltransferase, encoded by UGT73B1 (AT4G34138.1); Km quercetin 35.3 µM; evidence: experimental, PMID 16794327, 12900416, 15352060. Note: The cDNA encoding the flavonol 7-O-glucosyltransferase (AtGT-2)) has been cloned from Arabidopsis thaliana and recombinant expressed in E. coli. The molecular function as 7-O-glucosyltransferase, i.e. attaching glucose to the 7-O-position of flavanones, flavanols and flavones was confirmed. The AtGT-2 showed broader substrate specificity with the highest affinities towards eriodictyol (100%), luteolin (92%), kaempferol (79%), naringenin (71%) and quercetin (64%) [PMID 16794327]. However, since flavonoid 7-O-glucosides have not yet been reported in Arabidopsis but the occurrence of flavonol 7-O-rhamnoside is well documented [PMID 12900416] it has been proposed that the in vivo substrate of AtGT-2 might actually be rhamnose.
   enzyme: quercetin 7-O-glucosyltransferase, encoded by UGT73B2 (AT4G34135.1); evidence: experimental, PMID 14697269, 15352060. Note: The cDNA encoding a flavonol 7-O-glucosyltransferase (AtGT-2) was isolated from Arabidopsis thaliana. Its molecular function of attaching glucose to the 7-O-position of the A-ring was confirmed as recombinant protein expressed in E. coli. The enzyme preferred to glucosylate the 7-O-position of flavonols such as kaempferol, quercetin and isorhamnetin, the flavanone naringenin or the flavones luteolin and apigenin and even the isoflavonoids genistein and daidzein. However, the enzyme also glucosylated the 3-O-position of the flavonols with a about 20fold lower efficiency. As a minor product flavonol 3,5-diglucosides (kaempferol, quercetin, isorhamnetin) were identified in vitro indicating that the enzyme may also be able to 3-O-glucosylate 7-O-glucosylated flavonol derivatives [PMID 14697269]. In contrary to the reported substrate specificity of this enzyme another author reported the characterization of an enzyme encoded by the same locus (At4g34135) that has been specific for the 3-O-position (C-ring) of flavonols, flavanones and flavones but also had a lower affinity to glucosylate the 7-O-position (A-ring) of kaempferol and quercetin. The reversed position preference of the two reported enzymes originating from the same locus remains to be validated. Additional information: The Arabidopsis locus At4g34135 consists of two splice variants (At4g34135.1 and At4g34135.2)
   enzyme: quercetin 7-O-glucosyltransferase, encoded by UGT73C1 (AT2G36750.1)
   enzyme: quercetin 7-O-glucosyltransferase, encoded by UGT74F1 (AT2G43840.2); evidence: experimental, PMID 15352060. Note: The specific activity is 1.03 nkat/mg protein [PMID 15352060].
2. quercetin + UDP-α-D-glucose => UDP + quercetin-3-glucoside + H+ (EC 2.4.1.91)
   enzyme: flavonol 3-O-glucosyltransferase, encoded by AT2G15480.2, AT4G15260.1, AT3G46700.1, AT3G46720.1, AT5G38010.1, AT5G38040.1, AT5G37950.1, AT5G17040.1, AT2G29710.1, AT5G03490.1, AT3G46690.1, AT3G46680.1, AT3G21790.1, AT3G46650.1, AT1G51210.1; evidence: computational
   enzyme: quercetin 3-O-glucosyltransferase, encoded by UGT76E2 (AT5G59590.1), UGT73B4 (AT2G15490.1), UGT71B5 (AT4G15280.1), UGT71B1 (AT3G21750.1), UGT78D1 (AT1G30530.1), UGT71C2 (AT2G29740.1), UGT71C4 (AT1G07250.1), UGT76E1 (AT5G59580.1), UGT71C5 (AT1G07240.1), UGT72B3 (AT1G01420.1), UGT76E12 (AT3G46660.1), UGT89B1 (AT1G73880.1), UGT73B1 (AT4G34138.1), UGT73B3 (AT4G34131.1), UGT76E11 (AT3G46670.1), UGT71B8 (AT3G21800.1), UGT88A1 (AT3G16520.3), UGT71C3 (AT1G07260.1), UGT78D2 (AT5G17050.1), UGT73B5 (AT2G15480.1), UGT78D3 (AT5G17030.1), UGT71D1 (AT2G29730.1), UGT73C6 (AT2G36790.1); evidence: experimental, PMID 15352060
   enzyme: quercetin 3-O-glucosyltransferase, encoded by AT4G15270.3, AT1G01390.2, AT1G01420.2, AT4G15280.2; evidence: computational
   enzyme: flavonol 3-O-glucosyltransferase, encoded by UGT73B2 (AT4G34135.1); evidence: experimental. Note: The cDNA encoding a flavonol 3-O-glucosyltransferase (AtGT-1) was isolated from Arabidopsis thaliana. Its molecular function of attaching glucose to the 3-O-position of the C-ring was confirmed as recombinant protein expressed in E. coli. However, although the enzyme preferred to glucosylate the 3-O-position of flavonols such as kaempferol, quercetin and isorhamnetin, flavonoids missing the 3-hydroxyl group such as the flavanones eriodictyol and naringenin or the flavones luteolin and apigenin were glucosylated with high efficiency at the 7-O-position of the A-ring. In contrary to the reported substrate specificity of this enzyme another author reported the characterization of an enzyme encoded by the same locus (At4g34135) that has been specific for the 7-O-position (A-ring) of flavonols, flavanones and flavones but also had a lower affinity to glucosylate the 3-O-position (C-ring) of kaempferol and quercetin, eventually also forming the flavonol 3,5-diglucosides [PMID 14697269]. The reversed position preference of the two reported enzymes originating from the same locus remains to be validated but may reflect the low substrate specificity of that glucosyltransferase (UGT73B2). Additional information: The Arabidopsis locus At4g34135 consists of two splice variants (At4g34135.1 and At4g34135.2)
3. quercetin-3-glucoside + UDP-α-D-glucose => quercetin-3-gentiobioside + UDP (EC 2.4.1)
   no enzyme is linked to this step in the database
4. quercetin-3-gentiobioside + UDP-β-L-rhamnose => quercetin 3-O-gentiobioside-7-O-rhamnoside + UDP + H+ (EC 2.4.1)
   enzyme: quercetin 3-gentiobioside 7-O-rhamnosyltransferase, encoded by UGT89C1 (AT1G06000.1); evidence: computational
   enzyme: quercetin 3-gentiobioside 7-O-rhamnosyltransferase, encoded by UGT89C1; evidence: experimental, PMID 17314094
5. quercetin-3-glucoside + UDP-α-D-glucose => quercetin 3-O-sophoroside + UDP (EC 2.4.1.239)
   no enzyme is linked to this step in the database
   follows step 2
6. quercetin 3-O-sophoroside + UDP-β-L-rhamnose => quercetin 3-O-rhamnosyl(1->2)glucoside-7-O-rhamnoside + UDP + H+ (EC 2.4.1)
   enzyme: quercetin 3-sophoroside 7-O-rhamnosyltransferase, encoded by UGT89C1; evidence: experimental, PMID 17314094
   enzyme: quercetin 3-sophoroside 7-O-rhamnosyltransferase, encoded by UGT89C1 (AT1G06000.1); evidence: computational
7. quercetin-3-glucoside + UDP-β-L-rhamnose => quercetin-3-O-glucoside-7-O-rhamnoside + UDP (EC 2.4.1)
   enzyme: flavonol 7-O-rhamnosyltransferase, encoded by UGT89C1 (AT1G06000.1); evidence: experimental, PMID 17314094
   enzyme: quercetin 3-glucoside 7-O-rhamnosyltransferase, encoded by UGT89C1; evidence: experimental, PMID 17314094
   follows step 2
8. quercetin + UDP-β-L-rhamnose => H+ + quercetin 3-O-rhamnoside + UDP (EC 2.4.1)
   enzyme: flavonol-3-O-rhamnosyltransferase, encoded by UGT78D1 (AT1G30530.1); evidence: experimental, PMID 12900416
   follows step 1
9. quercetin 3-O-rhamnoside + UDP-β-L-rhamnose => quercetin-3-rhamnoside-7-rhamnoside + UDP + H+ (EC 2.4.1)
   enzyme: quercetin 3-rhamnoside 7-O-rhamnosyltransferase, encoded by UGT89C1; evidence: experimental, PMID 17314094
   enzyme: flavonol 7-O-rhamnosyltransferase, encoded by UGT89C1 (AT1G06000.1); evidence: experimental, PMID 17314094
10. UDP-α-D-glucose + quercetin-3-glucoside => quercetin 3,7-O-diglucoside + UDP (EC 2.4.1)
   enzyme: quercetin-3-glucoside 7-O-glucosyltransferase, encoded by UGT73B3 (AT4G34131.1); evidence: computational
   enzyme: quercetin-3-glucoside-glucosyltransferase, encoded by UGT73B5 (AT2G15480.1); evidence: computational
   enzyme: flavonol 7-O-glucosyltransferase, encoded by UGT73B2 (AT4G34135.1); evidence: experimental, PMID 14697269. Note: The cDNA encoding a flavonol 7-O-glucosyltransferase (AtGT-2) was isolated from Arabidopsis thaliana. Its molecular function of attaching glucose to the 7-O-position of the A-ring was confirmed as recombinant protein expressed in E. coli. The enzyme preferred to glucosylate the 7-O-position of flavonols such as kaempferol, quercetin and isorhamnetin, the flavanone naringenin or the flavones luteolin and apigenin and even the isoflavonoids genistein and daidzein. However, the enzyme also glucosylated the 3-O-position of the flavonols with a about 20fold lower efficiency. As a minor product flavonol 3,5-diglucosides (kaempferol, quercetin, isorhamnetin) were identified in vitro indicating that the enzyme may also be able to 3-O-glucosylate 7-O-glucosylated flavonol derivatives [PMID 14697269]. In contrary to the reported substrate specificity of this enzyme another author reported the characterization of an enzyme encoded by the same locus (At4g34135) that has been specific for the 3-O-position (C-ring) of flavonols, flavanones and flavones but also had a lower affinity to glucosylate the 7-O-position (A-ring) of kaempferol and quercetin. The reversed position preference of the two reported enzymes originating from the same locus remains to be validated. Additional information: The Arabidopsis locus At4g34135 consists of two splice variants (At4g34135.1 and At4g34135.2)
   follows step 2
11. UDP-α-D-glucose + quercetin 3-O-rhamnoside => quercetin 3-O-rhamnoside-7-O-glucoside + UDP (EC 2.4.1)
   enzyme: quercetin 3-O-rhamnoside-glucosyltransferase, encoded by UGT73C1 (AT2G36750.1)
   enzyme: UDP-glycosyltransferase, encoded by AT2G36780.1, AT2G36770.1, AT2G36760.1; evidence: computational
   enzyme: flavonol-3-O-glycoside-7-O-glucosyltransferase, encoded by UGT73C6 (AT2G36790.1); evidence: experimental, PMID 12900416
   enzyme: glucosyltransferase, encoded by UGT73C5 (AT2G36800.1)
   follows step 8
12. UDP-α-D-glucose + quercetin-3-glucoside => quercetin 3,5-O-diglucoside + UDP (EC 2.4.1)
   no enzyme is linked to this step in the database
   follows step 2
13. UDP-α-D-glucose + kaempferol => kaempferol-3-glucoside + UDP + H+ (EC 2.4.1.91)
   enzyme: flavonol 3-O-glucosyltransferase, encoded by UGT73B2 (AT4G34135.1); evidence: experimental, PMID 14697269. Note: The cDNA encoding a flavonol 3-O-glucosyltransferase (AtGT-1) was isolated from Arabidopsis thaliana. Its molecular function of attaching glucose to the 3-O-position of the C-ring was confirmed as recombinant protein expressed in E. coli. However, although the enzyme preferred to glucosylate the 3-O-position of flavonols such as kaempferol, quercetin and isorhamnetin, flavonoids missing the 3-hydroxyl group such as the flavanones eriodictyol and naringenin or the flavones luteolin and apigenin were glucosylated with high efficiency at the 7-O-position of the A-ring. In contrary to the reported substrate specificity of this enzyme another author reported the characterization of an enzyme encoded by the same locus (At4g34135) that has been specific for the 7-O-position (A-ring) of flavonols, flavanones and flavones but also had a lower affinity to glucosylate the 3-O-position (C-ring) of kaempferol and quercetin, eventually also forming the flavonol 3,5-diglucosides [PMID 14697269]. The reversed position preference of the two reported enzymes originating from the same locus remains to be validated but may reflect the low substrate specificity of that glucosyltransferase (UGT73B2). Additional information: The Arabidopsis locus At4g34135 consists of two splice variants (At4g34135.1 and At4g34135.2)
   enzyme: flavonol 3-O-glucosyltransferase, encoded by UGT73B3 (AT4G34131.1), UGT73B5 (AT2G15480.1); evidence: computational
14. UDP-α-D-glucose + kaempferol-3-glucoside => H+ + kaempferol 3-O-β-D-glucosyl-(1->2)-glucoside + UDP (EC 2.4.1.239)
   no enzyme is linked to this step in the database
15. kaempferol 3-O-β-D-glucosyl-(1->2)-glucoside + UDP-β-L-rhamnose => kaempferol 3-O-rhamnosyl(1->2)glucoside-7-O-rhamnoside + UDP (EC 2.4.1)
   enzyme: kaempferol 3-sophoroside 7-O-rhamnosyltransferase, encoded by UGT89C1; evidence: experimental, PMID 17314094
   enzyme: kaempferol 3-O-sophoroside 7-O-rhamnosyltransferase, encoded by UGT89C1 (AT1G06000.1); evidence: computational
16. kaempferol-3-glucoside + UDP-α-D-glucose => kaempferol-3-gentiobioside + UDP (EC 2.4.1)
   no enzyme is linked to this step in the database
   follows step 13
17. kaempferol-3-gentiobioside + UDP-β-L-rhamnose => H+ + kaempferol-3-O-gentiobioside-7-O-rhamnoside + UDP (EC 2.4.1)
   enzyme: kaempferol 3-gentiobioside 7-O-rhamnosyltransferase, encoded by UGT89C1 (AT1G06000.1); evidence: computational
   enzyme: kaempferol 3-gentiobioside 7-O-rhamnosyltransferase, encoded by UGT89C1; evidence: experimental, PMID 17314094
18. UDP-α-D-glucose + kaempferol-3-glucoside => kaempferol 3,7-O-diglucoside + UDP (EC 2.4.1)
   enzyme: kaempferol-3-glucoside-glucosyltransferase, encoded by UGT73B5 (AT2G15480.1), UGT73B3 (AT4G34131.1); evidence: computational
   enzyme: flavonol 7-O-glucosyltransferase, encoded by UGT73B2 (AT4G34135.1); evidence: experimental, PMID 14697269. Note: The cDNA encoding a flavonol 7-O-glucosyltransferase (AtGT-2) was isolated from Arabidopsis thaliana. Its molecular function of attaching glucose to the 7-O-position of the A-ring was confirmed as recombinant protein expressed in E. coli. The enzyme preferred to glucosylate the 7-O-position of flavonols such as kaempferol, quercetin and isorhamnetin, the flavanone naringenin or the flavones luteolin and apigenin and even the isoflavonoids genistein and daidzein. However, the enzyme also glucosylated the 3-O-position of the flavonols with a about 20fold lower efficiency. As a minor product flavonol 3,5-diglucosides (kaempferol, quercetin, isorhamnetin) were identified in vitro indicating that the enzyme may also be able to 3-O-glucosylate 7-O-glucosylated flavonol derivatives [PMID 14697269]. In contrary to the reported substrate specificity of this enzyme another author reported the characterization of an enzyme encoded by the same locus (At4g34135) that has been specific for the 3-O-position (C-ring) of flavonols, flavanones and flavones but also had a lower affinity to glucosylate the 7-O-position (A-ring) of kaempferol and quercetin. The reversed position preference of the two reported enzymes originating from the same locus remains to be validated. Additional information: The Arabidopsis locus At4g34135 consists of two splice variants (At4g34135.1 and At4g34135.2)
   follows step 13
19. kaempferol + UDP-β-L-rhamnose => H+ + kaempferol-3-rhamnoside + UDP (EC 2.4.1)
   enzyme: flavonol-3-O-rhamnosyltransferase, encoded by UGT78D1 (AT1G30530.1); evidence: experimental, PMID 12900416
20. UDP-α-D-glucose + kaempferol-3-rhamnoside => kaempferol 3-O-rhamnoside-7-O-glucoside + UDP (EC 2.4.1)
   enzyme: kaempferol-3-rhamnoside-glucosyltransferase, encoded by UGT73C1 (AT2G36750.1)
   enzyme: UDP-glycosyltransferase, encoded by AT2G36760.1, AT2G36780.1, AT2G36770.1; evidence: computational
   enzyme: glucosyltransferase, encoded by UGT73C5 (AT2G36800.1)
   enzyme: flavonol-3-O-glycoside-7-O-glucosyltransferase, encoded by UGT73C6 (AT2G36790.1); evidence: experimental, PMID 12900416
21. kaempferol-3-rhamnoside + UDP-β-L-rhamnose => kaempferol-3-rhamnoside-7-rhamnoside + UDP (EC 2.4.1)
   enzyme: kaempferol 3-rhamnoside 7-O-rhamnosyltransferase, encoded by UGT89C1; evidence: experimental, PMID 17314094
   enzyme: flavonol 7-O-rhamnosyltransferase, encoded by UGT89C1 (AT1G06000.1); evidence: experimental, PMID 17314094
   follows step 19
22. kaempferol-3-glucoside + UDP-β-L-rhamnose => kaempferol-3-glucoside-7-rhamnoside + UDP (EC 2.4.1)
   enzyme: flavonol 7-O-rhamnosyltransferase, encoded by UGT89C1 (AT1G06000.1); evidence: experimental, PMID 17314094
   enzyme: kaempferol 3-glucoside 7-O-rhamnosyltransferase, encoded by UGT89C1; evidence: experimental, PMID 17314094
   follows step 13
23. UDP-α-D-glucose + kaempferol => H+ + kaempferol 7-O-glucoside + UDP (EC 2.4.1.237)
   enzyme: flavonol 7-O-β-glucosyltransferase, encoded by UGT73B3 (AT4G34131.1), UGT73B5 (AT2G15480.1); evidence: computational
   enzyme: flavonol 7-O-glucosyltransferase, encoded by UGT73B1 (AT4G34138.1); Km kaempferol 26.3 µM; evidence: experimental, PMID 16794327, 12900416. Note: The cDNA encoding the flavonol 7-O-glucosyltransferase (AtGT-2)) has been cloned from Arabidopsis thaliana and recombinant expressed in E. coli. The molecular function as 7-O-glucosyltransferase, i.e. attaching glucose to the 7-O-position of flavanones, flavanols and flavones was confirmed. The AtGT-2 showed broader substrate specificity with the highest affinities towards eriodictyol (100%), luteolin (92%), kaempferol (79%), naringenin (71%) and quercetin (64%) [PMID 16794327]. However, since flavonoid 7-O-glucosides have not yet been reported in Arabidopsis but the occurrence of flavonol 7-O-rhamnoside is well documented [PMID 12900416] it has been proposed that the in vivo substrate of AtGT-2 might actually be rhamnose.
   enzyme: flavonol 7-O-glucosyltransferase, encoded by UGT73B2 (AT4G34135.1); evidence: experimental, PMID 14697269. Note: The cDNA encoding a flavonol 7-O-glucosyltransferase (AtGT-2) was isolated from Arabidopsis thaliana. Its molecular function of attaching glucose to the 7-O-position of the A-ring was confirmed as recombinant protein expressed in E. coli. The enzyme preferred to glucosylate the 7-O-position of flavonols such as kaempferol, quercetin and isorhamnetin, the flavanone naringenin or the flavones luteolin and apigenin and even the isoflavonoids genistein and daidzein. However, the enzyme also glucosylated the 3-O-position of the flavonols with a about 20fold lower efficiency. As a minor product flavonol 3,5-diglucosides (kaempferol, quercetin, isorhamnetin) were identified in vitro indicating that the enzyme may also be able to 3-O-glucosylate 7-O-glucosylated flavonol derivatives [PMID 14697269]. In contrary to the reported substrate specificity of this enzyme another author reported the characterization of an enzyme encoded by the same locus (At4g34135) that has been specific for the 3-O-position (C-ring) of flavonols, flavanones and flavones but also had a lower affinity to glucosylate the 7-O-position (A-ring) of kaempferol and quercetin. The reversed position preference of the two reported enzymes originating from the same locus remains to be validated. Additional information: The Arabidopsis locus At4g34135 consists of two splice variants (At4g34135.1 and At4g34135.2)

Genes (51): AT3G46720, UGT73B4, UGT76E11, UGT71C1, UGT88A1, AT1G51210, DOGT1, AT5G03490, AT2G36770, AT5G38040, AT5G38010, UGT73C6, UGT73D1, UGT71C4, UGT76E12, UGT73C2, UGT73B5, AT3G46680, UGT73B3, UGT73B1, AT2G36780, UGT73B2, UGT76E1, UGT71C2, AT3G46690, AT5G37950, AT3G46700, UGT84B1, UGT76E2, UGT89B1, AT3G46650, UGT76D1, UGT73C1, UGT74F1, AT4G15260, UGT71B5, UGT71B1, UGT78D1, AT4G15270, UGT71C5, UGT72B3, AT5G17040, AT2G29710, UGT71B8, AT1G01390, UGT71C3, UGT78D2, AT3G21790, UGT78D3, UGT71D1, AT1G06000

The pathway described above is: superpathway of flavones and derivatives biosynthesis

Identifier: PWY-6266
Sub-pathways: quercetin glycoside biosynthesis (Arabidopsis); kaempferol glycoside biosynthesis (Arabidopsis)
Linked pathways: (+)-dihydrokaempferol -> flavonoid biosynthesis
Evidence: experimental
References: PMID 20128892
